Vmn1r197 (MGI:MGI:2159686)
Organism: Mus musculus
Type: Gene Ontology causal activity model

Annotated activities:
- Vmn1r197 acts causally upstream of or within response to pheromone [sequence similarity: PMID 11802169]
- Vmn1r197 has pheromone binding [sequence similarity: PMID 11802169]
- Vmn1r197 has pheromone receptor activity [sequence similarity: PMID 11802169]
Other statements:
- Vmn1r197 (located in plasma membrane) [sequence similarity: PMID 11802169]